Network Pharmacology Approach for Uncovering the Antitumor Effects and Potential Mechanisms of the Sijunzi Decoction for the Treatment of Gastric Cancer
A Network Pharmacology Approach for Uncovering the Antitumor Effects and Potential Mechanisms of the Sijunzi Decoction for the Treatment of Gastric Cancer. Pengpeng Ding, et al. Evid Based Complement Alternat Med. 2022;2022:9364313. PMC9019414, F4

PPI network. The darker the color of the circle is, the larger the shape and the higher the degree value of the target. Gene ontology (GO) functional and KEGG pathway enrichment analyses.

Text mining of the figure suggests these Homo sapiens genes: MAPK3, EGF, VEGFA, CAT, IL6, POR, JUN, BCL10, PTGS2, ACACA, PLAT, BAX, ESR1, HMGCR, ACHE, MMD, IL1B, SELE, PLAU, AHR, CTSD, TP53, PPARG, TNF, BAD, EGFR
